Reaction: 12-methyl-3-oxo-tetra-decanoyl-ACP + NADPH = 12-methyl-3-hydroxy-tetra-decanoyl-ACP + NADP(+)
Not balanced or not checked.

The same reaction in each source database:
- BiGG: Nicotinamide adenine dinucleotide phosphate + 12-methyl-3-hydroxy-tetra-decanoyl-ACP = H+ + Nicotinamide adenine dinucleotide phosphate - reduced + 12-methyl-3-oxo-tetra-decanoyl-ACP

Names: 12-methyl-3-oxo-tetra-decanoyl-ACP NADP oxidoreductase

Source identifiers: BiGG 12M3TDA
MetaNetX MNXR153771
